Text mining of the figure suggests these Homo sapiens genes: EXOSC4, PXDN, ERVK-8, ERVK-10, ERVK-9, ERVK-21, ERVK-18, ERVK-25, ERVK-24, ERVK-19

Caption: Assembly and disassembly of FMDV capsids and control of pentamer switching. Black arrows indicate pathway of normal FMDV capsid assembly and disassembly. The green arrow represents the pathway taken by the ‘maturation engineered’ pentamers generated in this study. Processing of P1-2A facilitates folding of P1-2A into an assembly competent protomer (5S) followed by assembly of 5 protomers into a pentameric structure with 14S sedimentation containing intact VP0 protein. Twelve pentamers assemble into intact capsids in a concentration dependent manner and if viral RNA is encapsidated they form virions (146S). Low pH, heat or cell entry trigger the disassembly of intact capsids into disassembly versions of pentamers (12S) containing VP2 and lacking VP4. An introduced maturation cleavage mutation allows conversion of assembly pentamers directly into disassembly pentamers. Created with Biorender.com.
Paper: An Engineered Maturation Cleavage Provides a Recombinant Mimic of Foot-and-Mouth Disease Virus Capsid Assembly-Disassembly. Joseph Newman, et al. Life (Basel). 2021 Jun;11(6):500. PMC8228156, F1
Pathway figure: An Engineered Maturation Cleavage Provides a Recombinant Mimic of Foot-and-Mouth Disease Virus Capsid Assembly-Disassembly
